Pathway: L-arginine degradation via ADI pathway
Organism: Escherichia coli O1:K1 / APEC

Class: Amino-acid degradation

Sub-pathway: carbamoyl phosphate from L-arginine
Step 1 of 2: Arginine deiminase, gene arcA (Ecok1_43010), UniProt A1AJF5, EC 3.5.3.6
  L-arginine + H2O = L-citrulline + NH4(+) [RHEA:19597]
  Location: Cytoplasm
  Evidence for the pathway: by sequence model
